Mitochondrial Malfunction in Alzheimer's Disease: New Therapeutic Hope
Mechanisms of Mitochondrial Malfunction in Alzheimer's Disease: New Therapeutic Hope. Showkat Ul Nabi, et al. Oxid Med Cell Longev. 2022;2022:4759963. PMC9124149, F1

Mitochondrial fission and fusion. Mitochondria are active entities with a constant fission and fusion process that mixes their content. Mitochondrial fusion results in mitochondria that are elongated and extensively linked. For the fission pathway, the main proteins are dynamin-related protein 1 (Drp1), which governs mitochondrial fission in two ways: initially, it is transported from the cytosol to the mitochondrial outer membrane (OM); and secondly, its assembly on the mitochondrial surface causes restriction of the mitochondria, resulting in the division of one mitochondrion into two entities, mitochondrial fission factor (MFF), fission-1 (Fis1), and homologs MiD49 and MiD51. Mitofusins 1 and 2 (MFN1/2) at the outer membrane (OM) and opticatrophy1 (OPA1) at the inner membrane (IM) coordinate mitochondrial fusion, which begins with MFN 1/2-mediated OM fusing of two mitochondria and is accompanied by OPA1-directed IM fusion.

Text mining of the figure suggests these Homo sapiens genes: FIS1, MIF, MFN1, MFN2
Text mining of the figure suggests these Mus musculus genes: Fis1, Mif, Mfn2
